Fatty acid biosynthesis in Saccharomyces cerevisiae (strain RM11-1a) (Baker's yeast)

Class: Lipid metabolism

Member: Very-long-chain 3-oxoacyl-CoA reductase, gene SCRG_02811, UniProt B3LN00, EC 1.1.1.330
  a very-long-chain (3R)-3-hydroxyacyl-CoA + NADP(+) = a very-long-chain 3-oxoacyl-CoA + NADPH + H(+) [RHEA:48680]
  Location: Endoplasmic reticulum membrane; Single-pass membrane protein
  Function: Component of the microsomal membrane bound fatty acid elongation system, which produces the 26-carbon very long-chain fatty acids (VLCFA) from palmitate. Catalyzes the reduction of the 3-ketoacyl-CoA intermediate that is formed in each cycle of fatty acid elongation. VLCFAs serve as precursors for ceramide and sphingolipids.
  Evidence for the pathway: by similarity
